GSH2 (SGD:S000005409)
GO-CAM causal activity model. Organism: Saccharomyces cerevisiae S288C.

Annotated activities:
- GSH2 has glutathione synthase activity [PMID 9512666]
- GSH2 acts in glutathione biosynthetic process [PMID 9512666]
Other statements:
- GSH2 (located in cytoplasm) [PMID 19345220]